Organism: Homo sapiens
Source: DisGeNet, disease

Members (3):
GJA5, NPPA, SCN5A

Category: CARDIOMYOPATHY, FAMILIAL, WITH CONDUCTION DISTURBANCE